Relations of Homo sapiens GSTA5 in Comparative Toxicogenomics Database, through Pathway Commons

GSTA5 is affected by 2,3,7,8-tetrachlorodibenzodioxine [PMID 16054898, 21215274, 21496263]; aflatoxin B1 [PMID 21641981]; aldehyde [PMID 25014914]; azaspiracid [PMID 28939011]; benzo[a]pyrene [PMID 22316170, 27901495]; bisphenol A [PMID 24214726]; butanal [PMID 26079696]; cisplatin [PMID 21791302]; copper(II) sulfate [PMID 19549813]; hydrogen peroxide [PMID 20044591]; menadione [PMID 20044591, 20829426]; panobinostat [PMID 21791302]; pentanal [PMID 26079696]; perfluorooctane-1-sulfonic acid [PMID 19162173, 33772556]; perfluorooctanoic acid [PMID 18467677, 19162173, 28511854, 33772556]; phenobarbital [PMID 19084549]; propanal [PMID 26079696]; silicon dioxide [PMID 25895662]; urethane [PMID 28818685].